Pathway figure: Contrasting Patterns of Rapid Molecular Evolution within the p53 Network across Mammal and Sauropsid Lineages
Paper: Contrasting Patterns of Rapid Molecular Evolution within the p53 Network across Mammal and Sauropsid Lineages. Courtney N Passow, et al. Genome Biol Evol. 2019 Mar;11(3):629-643. PMC6406535, F1
Possible Homo sapiens genes, matched automatically to the figure's text: CCND1, CDKN1A, SFN, CCND2, CCNE1, ATM, GTSE1, CASP8, CHEK2, FAS, BID, ATR, CHEK1, BAX, CASP9, MDM2, CASP3, MDM4, SIAH1, PERP, ZMAT3, IGFBP3, IGF1, TSC2, PTEN, SERPINE1, SESN3, STEAP3, RCHY1, CCNG1, PPM1D, SIRT6, MAPK14

Caption: —Visualization of the p53-signaling network modified from the KEGG pathway. Included in this figure are the 45 proteins used in this study. These are 42 of 58 in the KEGG p53 pathway () plus three genes (p63, sirt6, and mapk14) that are not in the KEGG p53-signaling network but are associated with the p53 gene and were included as “outside the p53 network.” For simplicity, we use the short-hand “p53 network” within the text to refer to all of these 45 focal genes analyzed. Arrows after DNA correspond to all “downstream genes” in the network, whereas we considered genes upstream of this point to be “upstream genes.” Each color corresponds to the functional categories; green corresponds to genes associated with p53 regulation, blue are transcription factors, pink are genes involved with cell cycle, purple apoptosis, and light orange inhibit IIS/TOR, dark green inhibit angiogenesis, teal DNA-damage repair, yellow exosome, and orange p53 feedback. An asterisk next to a gene in the network gene indicates that the gene is part of multiple functional classifications (based on the KEGG p53 pathway; ).
